Candidate Homo sapiens genes, from OCR of the figure and alias matching: AMY1A, APOA4, CYP1A2, ADM, FADS2, GSTP1, PDE4D, GSTM3

Caption: Differently expressed genes and differential metabolites network. (A) Network diagram of expression correlation between differential genes and differential metabolites between WT-HFD and WT-NCD mice. The figure shows the network diagram based on Pearson’s correlation analysis to calculate the correlation between the response intensity data of genes and metabolites, and the relationship pairs with p-value ≤ 0.05 were selected. The red line represents a positive correlation, and the green line represents a negative correlation. The thickness of the line represents the correlation coefficient. (B) Network diagram of expression correlation between differential genes and differential metabolites between CD1d KO-HFD and WT-HFD mice. (C) Differentially expressed genes and metabolite-based knowledge-guided machine learning (KGML) network diagram of WT-HFD and WT-NCD groups. Triangles represent genes, circles represent metabolites, and squares represent pathway names. Red is upregulated genes or metabolites, and green is downregulated genes or metabolites. (D) Differentially expressed genes and metabolites based on the KGML network diagram of the CD1d KO-HFD and WT-HFD groups. HFD, high-fat diet; KO, knockout; NCD, normal control diet; WT, wild-type.
Paper: Multi-Omics Characterizes the Effects and Mechanisms of CD1d in Nonalcoholic Fatty Liver Disease Development. Qiuxian Zheng, et al. Front Cell Dev Biol. 2022;10:830702. PMC9024148, F6
Pathway figure: Multi-Omics Characterizes the Effects and Mechanisms of CD1d in Nonalcoholic Fatty Liver Disease Development
